enabled by PRY3 Scer
GO-CAM causal activity model. Organism: Saccharomyces cerevisiae S288C.
Gene products: PRY3

Activities:
1. activity of PRY3 [PMID 34004741]
   is causally upstream of conjugation with cellular fusion [PMID 32554483]
Other statements:
- PRY3 (located in fungal-type cell wall) [PMID 32554483]